# L19_leader regulon

Organism: Lactobacillus delbrueckii subsp. bulgaricus ATCC BAA-365
Source: RegPrecise 3
Regulator type: RNA regulatory element
Size: 1 genes in 1 operons
Method: comparative genomics reconstruction; positions are relative to the first gene's start codon

Regulated operons:
- rplS. Element: ATGGGTGTTCCGCTG... at -56 (score 23). Genes: rplS (LBUL_1273): LSU ribosomal protein L19p.

Biological process: Ribosome biogenesis
Regulator family: RF00556
Regulog: L19_leader - Lactobacillaceae
